# GLP1R-RAMP3 complex

Organism: Homo sapiens
Source: CORUM
Cell line: COS-7 cells; HEK293A cells
Purification: bioluminescence resonance energy transfer; immunostaining
Reference: PMID 35256936

Receptor activity-modulating proteins (RAMPs) are accessory molecules that form complexes with specific G protein-coupled receptors (GPCRs) and modulate their functions. RAMPs modulate both G protein dependent and independent signal transduction among the glucagon receptor family members in a receptor-specific manner (PMID: 35256936).

Subunits (2):
- GLP1R (glucagon like peptide 1 receptor): Glucagon-like peptide 1 receptor
- RAMP3 (receptor activity modifying protein 3): Receptor activity-modifying protein 3

Functions: G-protein alpha-subunit binding; G protein-coupled receptor signaling pathway; cAMP-mediated signaling; arrestin family protein binding
